# Choline O-acetyltransferase (CHAT, UniProt P28329)

Organism: Homo sapiens
Cofactors: Magnesium
EC: 2.3.1.6

## Function
Catalyzes the reversible synthesis of acetylcholine (ACh) from acetyl CoA and choline at cholinergic synapses.

## Reactions catalysed
Choline => Acetylcholine 
Normetanephrine => Normetanephrine
Norepinephrine => Normetanephrine
Epinephrine => Metanephrine